Nitroprusside (part 2 of 2)
Rattus norvegicus, Comparative Toxicogenomics Database, MeSH D009599

- RAPGEF3 mutant form inhibits the reaction [Rolipram inhibits the reaction [Nitroprusside results in increased apoptotic process]], in Embryo, Mammalian, Heart, Cell Line (PMID 18276108)
- RAPGEF3 mutant form inhibits the reaction [Rolipram inhibits the reaction [Nitroprusside results in increased apoptotic process]], in Myocytes, Cardiac, Cell Line (PMID 18276108)
- Roflumilast inhibits the reaction [Nitroprusside results in increased apoptotic process], in Embryo, Mammalian, Heart, Cell Line (PMID 18276108)
- Roflumilast inhibits the reaction [Nitroprusside results in increased apoptotic process], in Myocytes, Cardiac, Cell Line (PMID 18276108)
- Rolipram inhibits the reaction [Nitroprusside results in increased apoptotic process], in Embryo, Mammalian, Heart, Cell Line (PMID 18276108)
- Rolipram inhibits the reaction [Nitroprusside results in increased apoptotic process], in Myocytes, Cardiac, Cell Line (PMID 18276108)
- S-ethyl glutathione inhibits the reaction [Nitroprusside results in increased apoptotic process], in Cell Line, Adrenal Medulla, Chromaffin Cells (PMID 9425011)
- Uric Acid inhibits the reaction [Nitroprusside results in increased apoptotic process], in Cell Line, Adrenal Medulla, Chromaffin Cells (PMID 9425011)
- Nitroprusside inhibits the reaction [Phenylephrine results in increased artery smooth muscle contraction], in Aorta, Thoracic (PMID 23921152)
- Nitroprusside affects ATP metabolic process, in Liver, Hepatocytes, Cells, Cultured (PMID 9108260)
- [Nitroprusside affects ATP metabolic process] which results in decreased abundance of Adenosine Triphosphate, in Liver, Hepatocytes, Cells, Cultured (PMID 9108260)
- Fish Oils inhibits the reaction [Nitroprusside results in decreased cellular metabolic process], in Hepatocytes (PMID 25964379)
- Linseed Oil inhibits the reaction [Nitroprusside results in decreased cellular metabolic process], in Hepatocytes (PMID 25964379)
- Nitroprusside results in decreased cellular metabolic process, in Hepatocytes (PMID 25964379)
- 1H-(1,2,4)oxadiazolo(4,3-a)quinoxalin-1-one inhibits the reaction [[Nitroprusside results in increased abundance of Nitric Oxide] which results in increased chemical synaptic transmission], in Superior Cervical Ganglion (PMID 8894173)
- [Nitroprusside results in increased abundance of Nitric Oxide] which results in increased chemical synaptic transmission, in Superior Cervical Ganglion (PMID 8894173)
- Fish Oils inhibits the reaction [[Nitroprusside results in increased detection of oxidative stress] which results in increased abundance of Lipid Peroxides], in Liver (PMID 25964379)
- Linseed Oil inhibits the reaction [[Nitroprusside results in increased detection of oxidative stress] which results in increased abundance of Lipid Peroxides], in Liver (PMID 25964379)
- Nitroprusside results in increased detection of oxidative stress, in Liver (PMID 25964379)
- [Nitroprusside results in increased detection of oxidative stress] which results in increased abundance of Lipid Peroxides, in Liver (PMID 25964379)
- Fish Oils inhibits the reaction [[Nitroprusside affects glucose metabolic process] which results in decreased abundance of Glucose], in Liver (PMID 25964379)
- Linseed Oil inhibits the reaction [[Nitroprusside affects glucose metabolic process] which results in decreased abundance of Glucose], in Liver (PMID 25964379)
- Nitroprusside affects glucose metabolic process, in Liver (PMID 25964379)
- [Nitroprusside affects glucose metabolic process] which results in decreased abundance of Glucose, in Liver (PMID 25964379)
- Fish Oils inhibits the reaction [Nitroprusside results in decreased glutathione peroxidase activity], in Liver (PMID 25964379)
- Linseed Oil inhibits the reaction [Nitroprusside results in decreased glutathione peroxidase activity], in Liver (PMID 25964379)
- Nitroprusside results in decreased glutathione peroxidase activity, in Liver (PMID 25964379)
- Nitroprusside results in increased glycolytic process, in Liver (PMID 25964379)
- [Nitroprusside results in increased glycolytic process] which results in increased hexokinase activity, in Liver (PMID 25964379)
- Fish Oils inhibits the reaction [Nitroprusside results in increased hexokinase activity], in Liver (PMID 25964379)
- Linseed Oil inhibits the reaction [Nitroprusside results in increased hexokinase activity], in Liver (PMID 25964379)
- Nitroprusside results in increased hexokinase activity, in Liver (PMID 25964379)
- Fish Oils inhibits the reaction [Nitroprusside results in increased lactate dehydrogenase activity], in Liver (PMID 25964379)
- Nitroprusside results in increased lactate dehydrogenase activity, in Liver (PMID 25964379)
- Fish Oils inhibits the reaction [Nitroprusside results in increased L-aspartate:2-oxoglutarate aminotransferase activity], in Serum (PMID 25964379)
- Linseed Oil inhibits the reaction [Nitroprusside results in increased L-aspartate:2-oxoglutarate aminotransferase activity], in Serum (PMID 25964379)
- Nitroprusside results in increased L-aspartate:2-oxoglutarate aminotransferase activity, in Serum (PMID 25964379)
- Nitroprusside results in increased lipid catabolic process, in Kidney (PMID 26961486)
- Plant Extracts inhibits the reaction [Nitroprusside results in increased lipid catabolic process], in Kidney (PMID 26961486)
- diphenyldiselenide inhibits the reaction [Nitroprusside results in increased lipid oxidation], in Brain, Subcellular Fractions (PMID 25862122)
- Nitroprusside results in increased lipid oxidation, in Brain, Subcellular Fractions (PMID 25862122)
- Nitroprusside results in decreased L-methionine biosynthetic process, in Cell-Free System (PMID 9108260)
- Fish Oils inhibits the reaction [Nitroprusside results in decreased malate dehydrogenase activity], in Liver (PMID 25964379)
- Linseed Oil inhibits the reaction [Nitroprusside results in decreased malate dehydrogenase activity], in Liver (PMID 25964379)
- Nitroprusside results in decreased malate dehydrogenase activity, in Liver (PMID 25964379)
- Nitroprusside results in decreased malic enzyme activity, in Liver (PMID 25964379)
- Nitroprusside results in increased membrane lipid catabolic process, in Cell Line, Adrenal Medulla, Chromaffin Cells (PMID 9425011)
- Uric Acid inhibits the reaction [Nitroprusside results in increased membrane lipid catabolic process], in Cell Line, Adrenal Medulla, Chromaffin Cells (PMID 9425011)
- 1H-(1,2,4)oxadiazolo(4,3-a)quinoxalin-1-one inhibits the reaction [Nitroprusside inhibits the reaction [15-Hydroxy-11 alpha,9 alpha-(epoxymethano)prosta-5,13-dienoic Acid results in increased muscle contraction]], in Aorta (PMID 28138957)
- Nitroprusside inhibits the reaction [15-Hydroxy-11 alpha,9 alpha-(epoxymethano)prosta-5,13-dienoic Acid results in increased muscle contraction], in Aorta (PMID 28138957)
- Nitroprusside inhibits the reaction [sodium arsenite results in increased negative regulation of nitric oxide biosynthetic process], in Heart, Myocytes, Cardiac, Cell Line (PMID 37120063)
- Nitroprusside inhibits the reaction [sulforaphane results in increased negative regulation of protein localization to nucleus], in Myocytes, Cardiac, Cell Line (PMID 29353218)
- Nitroprusside inhibits the reaction [[sulforaphane results in increased negative regulation of protein localization to nucleus] which affects the localization of FYN protein], in Myocytes, Cardiac, Cell Line (PMID 29353218)
- Nitroprusside results in increased nitric oxide biosynthetic process, in Liver, Hepatocytes, Cells, Cultured (PMID 9108260)
- [Nitroprusside results in increased nitric oxide biosynthetic process] which results in decreased activity of MTR protein, in Liver, Hepatocytes, Cells, Cultured (PMID 9108260)
- Nitroprusside affects nitric oxide metabolic process, in Serum (PMID 17496435)
- Nitroprusside promotes the reaction [bisphenol A results in decreased peristalsis], in Duodenum (PMID 25884437)
- Nitroprusside inhibits the reaction [sodium arsenite results in increased positive regulation of apoptotic process], in Heart, Myocytes, Cardiac, Cell Line (PMID 37120063)
- [aristolochic acid I co-treated with aristolochic acid II] inhibits the reaction [Nitroprusside inhibits the reaction [Phenylephrine results in increased positive regulation of artery smooth muscle contraction]], in Aorta, Thoracic (PMID 32119997)
- Nitroprusside inhibits the reaction [Phenylephrine results in increased positive regulation of artery smooth muscle contraction], in Aorta, Thoracic (PMID 32119997)
- [Nitroprusside results in increased regulation of systemic arterial blood pressure by baroreceptor feedback] which results in increased positive regulation of heart rate, in Cardiovascular System (PMID 29471072)
- [Nitroprusside results in increased abundance of Nitric Oxide] which results in increased positive regulation of hippocampal neuron apoptotic process, in Hippocampus, Neurons (PMID 18675883)
- Nitroprusside results in increased positive regulation of protein localization to nucleus, in Myocytes, Cardiac, Cell Line (PMID 29353218)
- [Nitroprusside results in increased positive regulation of protein localization to nucleus] which affects the localization of FYN protein, in Myocytes, Cardiac, Cell Line (PMID 29353218)
- Nitroprusside inhibits the reaction [Phenylephrine results in increased positive regulation of vascular associated smooth muscle contraction], in Aorta (PMID 28985491)
- Nitroprusside inhibits the reaction [Norepinephrine results in increased positive regulation of vasoconstriction], in Mesenteric Arteries (PMID 32738273)
- Nitroprusside inhibits the reaction [Phenylephrine affects positive regulation of vasoconstriction], in Aorta, Thoracic (PMID 17658639, 20694523)
- Nitroprusside inhibits the reaction [Phenylephrine results in increased positive regulation of vasoconstriction], in Aorta (PMID 32738273)
- manganese(III)-tetrakis(4-benzoic acid)porphyrin inhibits the reaction [Nitroprusside results in increased protein oxidation], in Muscle, Smooth, Vascular, Cells, Cultured (PMID 16962941)
- Nitroprusside results in increased protein oxidation, in Muscle, Smooth, Vascular, Cells, Cultured (PMID 16962941)
- Uric Acid inhibits the reaction [Nitroprusside results in increased protein oxidation], in Muscle, Smooth, Vascular, Cells, Cultured (PMID 16962941)
- Fish Oils inhibits the reaction [[Nitroprusside affects reactive nitrogen species metabolic process] which results in increased abundance of Nitrites], in Liver (PMID 25964379)
- Linseed Oil inhibits the reaction [[Nitroprusside affects reactive nitrogen species metabolic process] which results in increased abundance of Nitrites], in Liver (PMID 25964379)
- Nitroprusside affects reactive nitrogen species metabolic process, in Liver (PMID 25964379)
- [Nitroprusside affects reactive nitrogen species metabolic process] which results in increased abundance of Nitrites, in Liver (PMID 25964379)
- Nitroprusside results in decreased reflex, in Spinal Cord, Motor Neurons (PMID 25595991)
- Dihydroergotamine affects the reaction [Nitroprusside affects regulation of blood pressure], in Cardiovascular System (PMID 20729756)
- Nitroprusside affects regulation of blood pressure, in Cardiovascular System (PMID 20729756)
- Nitroprusside affects regulation of blood pressure, in Blood Vessels (PMID 10226855)
- Nitroprusside inhibits the reaction [AGT protein results in increased regulation of blood pressure], in Cardiovascular System (PMID 2663242)
- Nitroprusside inhibits the reaction [AVP protein results in increased regulation of blood pressure], in Cardiovascular System (PMID 2663242)
- Nitroprusside results in decreased regulation of blood pressure, in Blood Vessels (PMID 10931692, 2355452, 2461245)
- Nitroprusside results in decreased regulation of blood pressure, in Cardiovascular System (PMID 9421286)
- Nitroprusside results in decreased regulation of blood pressure, in Arteries (PMID 8968551)
- Sumatriptan affects the reaction [Nitroprusside affects regulation of blood pressure], in Cardiovascular System (PMID 20729756)
- zaprinast promotes the reaction [Nitroprusside results in decreased regulation of blood pressure], in Cardiovascular System (PMID 9421286)
- Nitroprusside results in increased regulation of heart rate, in Heart (PMID 2355452, 8968551)
- Nitroprusside results in decreased regulation of mitochondrial membrane potential, in Cell Line, Adrenal Medulla, Chromaffin Cells (PMID 9425011)
- Nitroprusside results in increased regulation of systemic arterial blood pressure by baroreceptor feedback, in Cardiovascular System (PMID 29471072)
- Nitroprusside results in increased relaxation of vascular associated smooth muscle, in Aorta, Thoracic (PMID 25058445)
- Fish Oils inhibits the reaction [Nitroprusside results in decreased superoxide dismutase activity], in Liver (PMID 25964379)
- Linseed Oil inhibits the reaction [Nitroprusside results in decreased superoxide dismutase activity], in Liver (PMID 25964379)
- Nitroprusside results in decreased superoxide dismutase activity, in Liver (PMID 25964379)
- AVE 7688 promotes the reaction [Nitroprusside inhibits the reaction [Norepinephrine results in increased vasoconstriction]], in Aorta (PMID 17139187)
- Nitroprusside inhibits the reaction [Dinoprost results in increased vasoconstriction], in Aorta (PMID 8001219)
- Nitroprusside inhibits the reaction [Norepinephrine results in increased vasoconstriction], in Aorta (PMID 17139187)
- Nitroprusside inhibits the reaction [Norepinephrine results in increased vasoconstriction] (PMID 2663242)
- Nitroprusside inhibits the reaction [Phenylephrine results in increased vasoconstriction], in Aorta (PMID 10744360, 18801486, 8001219)
- Nitroprusside inhibits the reaction [Phenylephrine results in increased vasoconstriction], in Thoracic Arteries (PMID 30244120)
- Nitroprusside inhibits the reaction [Phenylephrine results in increased vasoconstriction], in Mesenteric Arteries (PMID 31054354, 32980420)
- Nitroprusside inhibits the reaction [Phenylephrine results in increased vasoconstriction], in Aorta, Thoracic (PMID 24932781, 31415774, 38229310)
- Nitroprusside inhibits the reaction [Potassium Chloride results in increased vasoconstriction], in Aorta (PMID 8001219)
- Nitroprusside inhibits the reaction [STA 2 results in increased vasoconstriction], in Aorta (PMID 8001219)
- Nitroprusside results in decreased vasoconstriction, in Kidney, Arterioles (PMID 2163775)
- Nitroprusside results in decreased vasoconstriction (PMID 2663242)
- perfluorooctane sulfonic acid inhibits the reaction [Nitroprusside inhibits the reaction [Phenylephrine results in increased vasoconstriction]], in Mesenteric Arteries (PMID 32980420)
- Ramipril promotes the reaction [Nitroprusside inhibits the reaction [Norepinephrine results in increased vasoconstriction]], in Aorta (PMID 17139187)
- [Streptozocin co-treated with Dronabinol] inhibits the reaction [Nitroprusside results in increased vasoconstriction], in Aorta, Thoracic (PMID 29181404)
- 1,3-dihydroxy-4,4,5,5-tetramethyl-2-(4-carboxyphenyl)tetrahydroimidazole inhibits the reaction [Mexiletine promotes the reaction [Nitroprusside results in increased vasodilation]], in Aorta (PMID 12598241)
- [Antigens, Bacterial co-treated with Antigens, Helminth] affects the reaction [Nitroprusside results in increased vasodilation], in Nasal Septum, Veins (PMID 21108952)
- Antigens, Helminth affects the reaction [[Antigens, Bacterial co-treated with Antigens, Helminth] affects the reaction [Nitroprusside results in increased vasodilation]], in Nasal Septum, Veins (PMID 21108952)
- [Dietary Fats co-treated with Dietary Carbohydrates] inhibits the reaction [Nitroprusside results in increased vasodilation], in Aorta, Thoracic (PMID 22535755)
- Dronabinol inhibits the reaction [Streptozocin inhibits the reaction [Nitroprusside results in increased vasodilation]], in Mesenteric Arteries (PMID 29181404)
- Glyburide inhibits the reaction [Antigens, Helminth affects the reaction [[Antigens, Bacterial co-treated with Antigens, Helminth] affects the reaction [Nitroprusside results in increased vasodilation]]], in Nasal Septum, Veins (PMID 21108952)
- Isoflurane inhibits the reaction [Nitroprusside results in increased vasodilation], in Coronary Vessels (PMID 9024015)
- Losartan promotes the reaction [Nitroprusside results in increased vasodilation], in Aorta (PMID 9797178)
- Mexiletine promotes the reaction [Nitroprusside results in increased vasodilation], in Aorta (PMID 12598241)
- [NG-Nitroarginine Methyl Ester co-treated with Nitroprusside] results in increased vasodilation, in Aorta, Thoracic (PMID 34902535)
- Nitroprusside affects vasodilation, in Aorta (PMID 23422569)
- Nitroprusside affects vasodilation, in Aorta, Thoracic (PMID 17658639, 19943121)
- Nitroprusside results in increased vasodilation, in Mesenteric Arteries (PMID 11448484, 15910805, 2355452)
- Nitroprusside results in increased vasodilation, in Blood Vessels (PMID 2396680)
- Nitroprusside results in increased vasodilation, in Aorta (PMID 12357154, 12598241, 1599087)
- Nitroprusside results in increased vasodilation, in Lung, Blood Vessels (PMID 9751225)
- Nitroprusside results in increased vasodilation, in Coronary Vessels (PMID 8377844, 9024015)
- Nitroprusside results in increased vasodilation, in Muscle, Skeletal, Blood Vessels (PMID 1321188)
- Nitroprusside results in increased vasodilation, in Aorta, Thoracic (PMID 15265802, 22535755, 29181404)
- Nitroprusside results in increased vasodilation, in Tail, Blood Vessels (PMID 10790511)
- Nitroprusside results in increased vasodilation, in Kidney, Blood Vessels (PMID 8878783)
- Nitroprusside results in increased vasodilation, in Pulmonary Artery (PMID 8444712)
- Nitroprusside results in increased vasodilation, in Cerebral Cortex, Arterioles (PMID 15333429)
- Nitroprusside results in increased vasodilation, in Nasal Septum, Veins (PMID 21108952)
- Quercetin inhibits the reaction [Nitroprusside results in increased vasodilation], in Aorta, Thoracic (PMID 22535755)
- Quercetin promotes the reaction [[Dietary Fats co-treated with Dietary Carbohydrates] inhibits the reaction [Nitroprusside results in increased vasodilation]], in Aorta, Thoracic (PMID 22535755)
- [Sodium Chloride co-treated with Desoxycorticosterone] inhibits the reaction [Nitroprusside results in increased vasodilation], in Mesenteric Arteries (PMID 9353849)
- Streptozocin inhibits the reaction [Nitroprusside results in increased vasodilation], in Mesenteric Arteries (PMID 29181404)
- Tetraethylammonium inhibits the reaction [Antigens, Helminth affects the reaction [[Antigens, Bacterial co-treated with Antigens, Helminth] affects the reaction [Nitroprusside results in increased vasodilation]]], in Nasal Septum, Veins (PMID 21108952)
